Possible Homo sapiens genes, matched automatically to the figure's text: SMARCC2, NASP, EIF4EBP1, POM121C, NCBP1, EIF3A, PARN, PRRC2C, HDGFL3, EIF4B, LARP4, HMGN3

Caption: Network analysis of 16pDel p-proteome showing the most enriched/represented protein points of convergence. mTOR pathway members (RPS6, EIF, PS60K, AKT) are highly enriched, particularly looking at the right side of the network.
Paper: Dysregulation of mTOR signaling mediates common neurite and migration defects in both idiopathic and 16p11.2 deletion autism neural precursor cells. Smrithi Prem, et al. eLife. 2024;13:e82809. PMC11003747, SF3_2
Pathway figure: I6pDel p-proteome network analysis
